Cooley's anemia
Organism: Homo sapiens
Source: DisGeNet, disease

Members (10):
CAD, DHODH, EPO, HAMP, HBA2, HBB, LCN2, TFR2, TFRC, UMPS